Biotransformation rule bt0105: 4-Aminophenol derivative -> 4-Benzoquinone derivative (EAWAG-BBD)

Aerobic Likelihood: Neutral
EAWAG-BBD Reaction(s):
- p-Aminophenol (Nc1ccc(O)cc1) + H2O => p-Benzoquinone (O=C1C=CC(=O)C=C1) + 2H+ + 2e- + NH3; catalysed by 4-aminophenol dehydrogenase (EC 1.4.-.-); via [4-benzoquinone monoimine]; reference: Zhao JS, Singh A, Huang XD, Ward OP. Appl Environ Microbiol (2000) 66(6): 2336-42.
Comments:
The amine of N-Aminophenol first tautomerizes to an imine.
Similarities:
bt0400: 1-Nitro-4-hydroxybenzenoid --> 1,4-Benzoquinone derivative